Type: chemical
Organism: Homo sapiens

Targets:
[this chemical] up-regulates NR3C1 by chemical activation. PMID 9753485, PMID 6958488, PMID 11208622, PMID 9657565
[this chemical] up-regulates the activity of NR3C1 by chemical activation. PMID 9793625

Regulator: budesonide
Identifier: CHEBI:3207